Regulation of cancer cell proliferation by PIP5KA that is a target of NEDD4‐dependent proteasomal degradation
NEDD4‐induced degradative ubiquitination of phosphatidylinositol 4‐phosphate 5‐kinase α and its implication in breast cancer cell proliferation. Mai Hoang Tran, et al. J Cell Mol Med. 2018 Sep;22(9):4117-4129. PMC6111810, F7

A model for regulation of cancer cell proliferation by PIP5Kα that is a target of NEDD4‐dependent proteasomal degradation. PIP5Kα that produces PIP2 from phosphatidylinositol 4‐phosphate (PI(4)P) contributes to cancer cell survival and proliferation by supplying PIP2, a substrate of PI3K for PIP3 formation, which activates its downstream Akt (top). The PIP2 levels are reduced by NEDD4‐mediated PIP5Kα degradation via UPS, leading to downregulation of the oncogenic PI3K/Akt signalling pathway (bottom)
